Pathway: L-serine biosynthesis
Organism: Vibrio parahaemolyticus serotype O3:K6 (strain RIMD 2210633)

Class: Amino-acid biosynthesis

Sub-pathway: L-serine from 3-phospho-D-glycerate
Step 2 of 3: Phosphoserine aminotransferase, gene serC (VP1247), UniProt Q87QA3, EC 2.6.1.52
  O-phospho-L-serine + 2-oxoglutarate = 3-phosphooxypyruvate + L-glutamate [RHEA:14329]
  4-(phosphooxy)-L-threonine + 2-oxoglutarate = (R)-3-hydroxy-2-oxo-4-phosphooxybutanoate + L-glutamate [RHEA:16573]
  Cofactors: pyridoxal 5'-phosphate
  Location: Cytoplasm
  Function: Catalyzes the reversible conversion of 3-phosphohydroxypyruvate to phosphoserine and of 3-hydroxy-2-oxo-4-phosphonooxybutanoate to phosphohydroxythreonine.
  Evidence for the pathway: by sequence model
